Text mining of the figure suggests these Homo sapiens genes: LRP6, LRP5, APC, SIAH1, SKP1, RBX1

Caption: DEPs involved in the Wnt signaling pathway. The two vertical gray lines on the left represent the cell membrane, the solid line is the activation effect, and the dotted line is the indirect effect.
Paper: Integration of Transcriptomic and Proteomic Analyses Reveals New Insights into the Regulation of Immune Pathways in Midgut of Samia ricini upon SariNPV Infection. Gang Li, et al. Insects. 2022 Mar;13(3):294. PMC8949121, F6
Pathway figure: Integration of Transcriptomic and Proteomic Analyses Reveals New Insights into the Regulation of Immune Pathways in Midgut of Samia ricini upon SariNPV Infection
